Activation of GIRK with G protein BG subunits
Direct modulation of TRPC ion channels by Gα proteins. Hana Kang, et al. Front Physiol. 2024;15(NA). PMC10880550, F2

The activation of GIRK with G protein βγ subunits. When acetylcholine binds to the M2 receptor in the heart, several pathways are activated, but the most well-known is that Gβγ mainly and directly activates the GIRK potassium channel. PIP2 causes structural changes in GIRK potassium channels to enhance their response to Gβγ. Uniquely, sodium is important for the activity of this potassium channel

Text mining of the figure suggests these Homo sapiens genes: FZD4, NMUR1, LPAR3, LGR6, MRGPRX3, MRGPRX4, GPR151, OXER1, GPRC6A, MRGPRX1, VN1R17P, GPR166P, GRM1, GRM2, GRM3, GRM4, GRM5, GRM6, GRM7, GRM8, CASR, GABBR1, GABBR2, GPR156, GPR158, GPR179, GPRC5A, GPRC5B, GPRC5C, GPRC5D, MTG1, ADCY1, ADCY2, ADCY3, ADCY4, ADCY5, ADCY6, ADCY7, ADCY8, ADCY9, ADCY10, HSPG2, PLCE1, PLCZ1, PLCB1, PLCB2, PLCB3, PLCB4, PLCD1, PLCD3, PLCD4, PLCG1, PLCG2, ATP8A2, PRKAR1A, PRKAR1B, PRKAR2A, PRKAR2B, PRKACA, PRKACB, PRKACG, CAMP
